FruA-EIIA-phosphate (cpd16169) in ModelSEED biochemistry

Formed in:
- HPr-His15-phosphate + FruA-EIIA <=> HPr + FruA-EIIA-phosphate (rxn11094)
Consumed in:
- FruA-EIIA-phosphate + FruA-EIIBC <=> FruA-EIIA + FruA-EIIBC-phosphate (rxn11095)